IGFL1P1 (Homo sapiens): relations recorded in Comparative Toxicogenomics Database

IGFL1P1 is affected by sodium arsenite [PMID 34032870].